Pathway figure: Tricin Biosynthesis and Bioengineering
Paper: Tricin Biosynthesis and Bioengineering. Pui Ying Lam, et al. Front Plant Sci. 2021;12:733198. PMC8426635, F3

Caption: Flavone C-glycoside biosynthetic pathway. F2H, flavanone 2-hydroxylase; F3'H, flavonoid 3'-hydroxylase; FOMT, flavonoid O-methyltransferase; CGT, C-glycosyltransferase; DHT, dehydratase; and Glc, glucose. R: H, OH, or OCH3. In green: general phenylpropanoid pathway. In purple: flavonoid biosynthetic pathway.
